Organism: Mus musculus
Assembly: Heterotrimer.

Components:
Lamc1 (Laminin subunit gamma-1, UniProt P02468), 1 copy
Lama2 (Laminin subunit alpha-2, UniProt Q60675), 1 copy
Lamb2 (Laminin subunit beta-2, UniProt Q61292), 1 copy

Evidence: biological system reconstruction evidence based on inference from background scientific knowledge used in manual assertion (ECO:0005547)
References: PMID 17453709

Complex: Laminin-221 complex
Complex Portal accession: CPX-3011
Also called: LM-221; Laminin-4 complex; S-merosin

Major component of basment membranes which binds to cells via a high affinity, cell-surface receptor. Role in the attachment, migration and organization of cells into tissues during embryonic development by interacting with other extracellular matrix components.

Properties: Complex glycoprotein, consisting of three different polypeptide chains (alpha, beta, gamma), which are bound to each other by disulfide bonds into a cross-shaped molecule comprising one long and three short arms with globules at each end.

Gene Ontology: laminin-4 complex (GO:0005609); extracellular matrix structural constituent (GO:0005201); regulation of cell migration (GO:0030334); regulation of embryonic development (GO:0045995); regulation of cell adhesion (GO:0030155)